Category: Tubular Aggregate Myopathy
Organism: Homo sapiens
Source: DisGeNet, disease

Members (16):
- ACTA1, BIN1, CASQ1, CCDC78, DNM2, MTM1, MTMR14, MYF6, MYH7, ORAI1, RYR1, SELENON, SPEG, STIM1, TPM2, TPM3